Candidate Homo sapiens genes, from OCR of the figure and alias matching: AGO2, ERVW-4, DROSHA, ABCB6, HNRNPC, HNRNPDL, TNRC6A, APP, AAAS, AAA1, SMPD3, DICER1

Caption: Biogenesis, Packaging, and Secretion of Exosomal miRNAsmiRNA genes are initially transcribed into primary miRNAs (pri-miRNAs) in the nucleus. A nuclear complex consisting of Drosha and DGCR8 cleaves the pri-miRNAs, resulting in the generation of precursor miRNAs (pre-miRNAs). Exportin 5 is responsible for nuclear export of the pre-miRNAs. In the cytoplasm, the pre-miRNAs are further processed by the Dicer complex into double-strand miRNAs (∼22 nt). One strand of the miRNA duplex (the mature miRNA) is selected to be incorporated into the RNA-induced silencing complex (RISC). The main components of the miRISC include miRNA, miRNA-targeted mRNA, GW182, and Argonaute 2 (Ago2). The miRNA in the miRISC can bind to the complementary sequence in the 3′ UTR of its target mRNA, which causes mRNA destabilization and translation suppression. Mature miRNAs are generally sorted into exosomes via four potential pathways: A, nSMase2-dependent pathway; B, the 3′ end of the miRNA sequence-dependent pathway (the 3′ end of the miRNA sequence contains an important sorting signal and thus guides specific miRNAs to be packed into exosomes); C, the miRNA motif and sumoylated hnRNP-dependent pathway (three hnRNP family proteins, hnRNPA2B1, hnRNPA1, and hnRNPC, guide miRNA loading into exosomes, and, among them, sumoylated hnRNPA2B1 specifically recognizes the GGAG motif in the 3′ portion of miRNA sequences and governs the sorting of miRNAs into exosomes); and D, the miRISC-related pathway. The RISC can co-localize with MVBs. Ago2 and miRNA-targeted mRNA are also associated with the exosomal assortment of miRNAs. Finally, MVBs fuse with the cellular membrane and release exosomes containing miRNAs into the extracellular space.
Paper: Emerging Function and Clinical Values of Exosomal MicroRNAs in Cancer. Man Wang, et al. Mol Ther Nucleic Acids. 2019 Jun 7;16:791-804. PMC6545365, F2
Pathway figure: Biogenesis, Packaging, and Secretion of Exosomal miRNAsmiRNA genes are initially transcribed into primary miRNAs (pri-miRNAs) in the nucleus
